# Putative copper transport outer membrane porin OprC precursor (oprC, PA3790)

Organism: Pseudomonas aeruginosa PAO1
Location: Outer Membrane
General function: transport
Specific function: receptor activity, transporter activity